A biosynthetic gene cluster
Organism: Streptomyces sp. TP-A2060 (NCBI taxon 991125)
Biosynthetic class: NRPS, Type I
Locus: JF429418.1
Annotation: completeness unknown, quality questionable.

Genes, in cluster order
ADZ13533.1 (735 aa, - strand): YtkA. predicted role: biosynthetic, additional
ADZ13534.1 (329 aa, - strand): YtkB
ADZ13535.1 (172 aa, - strand): YtkC
ADZ13536.1 (193 aa, - strand): YtkD
ADZ13537.1 (316 aa, - strand): YtkE
ADZ13538.1 (619 aa, + strand): YtkF. predicted role: biosynthetic, additional
ADZ13539.1 (212 aa, + strand): YtkR1
ADZ13540.1 (543 aa, - strand): YtkG. predicted role: biosynthetic, additional; domain order AMP-binding
ADZ13541.1 (251 aa, - strand): YtkR2
ADZ13542.1 (198 aa, - strand): YtkH
ADZ13543.1 (75 aa, - strand): YtkI
ADZ13544.1 (213 aa, - strand): YtkR3
ADZ13545.1 (298 aa, - strand): YtkR4
ADZ13546.1 (278 aa, - strand): YtkR5
ADZ13547.1 (460 aa, - strand): YtkJ. predicted role: biosynthetic, additional; domains PALP
ADZ13548.1 (698 aa, + strand): YtkK. predicted role: biosynthetic, additional
ADZ13549.1 (428 aa, + strand): YtkL. predicted role: biosynthetic, additional; domain order Aminotran_5
ADZ13550.1 (374 aa, + strand): YtkM. predicted role: biosynthetic, additional; domains ADH_N, ADH_zinc_N
ADZ13551.1 (407 aa, + strand): YtkN
ADZ13552.1 (317 aa, + strand): YtkO
ADZ13553.1 (368 aa, + strand): YtkP. predicted role: biosynthetic, additional; domains DHQ_synthase
ADZ13554.1 (459 aa, + strand): YtkQ. predicted role: biosynthetic, additional; domain order AMP-binding
ADZ13555.1 (391 aa, + strand): YtkS
ADZ13556.1 (506 aa, + strand): YtkT. predicted role: biosynthetic, additional; domains PF04055
ADZ13557.1 (248 aa, + strand): YtkU. predicted role: biosynthetic, additional
ADZ13558.1 (317 aa, + strand): YtkV. predicted role: biosynthetic, additional
ADZ13559.1 (209 aa, + strand): YtkW. predicted role: biosynthetic, additional
ADZ13560.1 (783 aa, + strand): YtkR6. predicted role: transport
ADZ13561.1 (201 aa, + strand): YtkR7
ADZ13562.1 (305 aa, - strand): YtkR8. predicted role: regulatory
ADZ13563.1 (365 aa, + strand): YtkX. predicted role: biosynthetic, additional; domains Peptidase_S9

References: PMID 22612591

This cluster makes yatakemycin (MIBiG BGC0000466).

Compounds
yatakemycin: C35H29N5O8S, 679.1737 Da; SMILES COC1=CC2=C(NC(=C2)C(=O)N2CC3CC33C4=C(NC(=C4)C(=O)N4CCC5=C6C=C(NC6=C(OC)C(O)=C45)SC(C)=O)C(=O)C=C23)C=C1O; bioactivity: antifungal, cytotoxic; database ids npatlas:NPA01250, pubchem:11721692